Fatty acid metabolism (heptadecenoic acid in Acinetobacter baumannii ATCC 19606 = CIP 70.34 = JCM 6841
Subsystem of Curated model of A. baumannii ATCC 19606 (BioModels MODEL2406250008), a genome-scale metabolic model of Acinetobacter baumannii ATCC 19606 = CIP 70.34 = JCM 6841. It holds 1 reaction and 24 genes.

1. oxidation of heptadecenoic acid (R190), EC 6.2.1.3, 1.3.99.-, 1.3.99.3, 1.3.99.13, 4.2.1.17, 1.1.1.35, 2.3.1.16, 2.3.1.9, 1.3.99.7
   Heptadecenoic acid + 8 CoA + 7 FAD + 7 NAD+ + ATP → 7 Acetyl-CoA + Propanoyl-CoA + 7 FADH2 + 7 NADH + AMP + Diphosphate  (cytoplasm)
   Genes: PROKKA_00477 and (PROKKA_03590 or PROKKA_02492 or PROKKA_00821) and PROKKA_02218 and (PROKKA_03336 or PROKKA_00914) and (PROKKA_02348 or PROKKA_01590 or PROKKA_03335) and (PROKKA_00996 or PROKKA_00568 or PROKKA_03338 or PROKKA_03672 or PROKKA_03728 or PROKKA_03089 or PROKKA_01638 or PROKKA_02023 or PROKKA_03742 or PROKKA_03721 or PROKKA_03671 or PROKKA_00204 or PROKKA_00821 or PROKKA_00997) and PROKKA_00822